MNXR149163: [protein]-L-serine epimerase

Reaction: omega-Agatoxin IVC (MNXM728741) = omega-Agatoxin IVB (MNXM737053)
Mass and charge balanced.
EC numbers: 5.1.1.16 (protein-serine epimerase)

The same reaction in each source database:
- KEGG R05175 ([protein]-L-serine epimerase): omega-Agatoxin IVC <=> omega-Agatoxin IVB
